A KEGG ortholog group

## Pathways
- Complement and coagulation cascades (map04610)

## Diseases
- Myocardial infarction (H01730)
- Factor VII deficiency (H02256)

## Functional classification
- KEGG Orthology (KO) > Brite Hierarchies > Protein families: metabolism > Peptidases and inhibitors
- Enzymes > 3. Hydrolases > 3.4  Acting on peptide bonds (peptidases) > 3.4.21  Serine endopeptidases > 3.4.21.21  coagulation factor VIIa
- Peptidases and inhibitors > Serine peptidases > Family S1: chymotrypsin family

Name of this ortholog: coagulation factor VII
KEGG ortholog K01320
Symbol: F7
EC: 3.4.21.21

## Genes in model organisms
- Homo sapiens (human): F7
- Mus musculus (house mouse): F7
- Rattus norvegicus (rat): F7
- Danio rerio (zebrafish): f7l, f7

## References
- Suzuki K et al. Compound heterozygous mutations (p.Leu13Pro and p.Tyr294*) associated with factor VII deficiency cause impaired secretion through ineffective translocation and extensive intracellular degradation of factor VII. Thromb Res 131:166-72 (2013) doi:10.1016/j.thromres.2012.10.005
- Hagen FS et al. Characterization of a cDNA coding for human factor VII. Proc Natl Acad Sci U S A 83:2412-6 (1986) PMID:3486420
